ModelSEED model template for microbial. Each reaction is followed by the functional roles that bring it into a model.

H2O + Dipeptides-With-Proline-Carboxy <=> L-Proline + Amino-Acids-20 (rxn18049; gapfilling)
Peptides-with-pro-in-3rd-position <=> Peptides + Prolyltripeptides (rxn18053; gapfilling)
H2O + OLIGOPEPTIDES <=> DIPEPTIDES + Peptides (rxn18054; gapfilling)
H2O + Tetrapeptides <=> 2 DIPEPTIDES (rxn18056; gapfilling)
H2O => CPD-10301 (rxn18058; gapfilling)
H2O + OLIGOPEPTIDES <=> Amino-Acids-20 + Peptides (rxn18059; gapfilling)
H2O <=> Basic-Amino-Acids (rxn18062; gapfilling)
H2O + Folate <=> Pteroic acid + Glutamates (rxn18064; gapfilling)
H2O <=> Alpha-Amino-Acids (rxn18065; gapfilling)
H2O + N-Acetyl-D-glucosaminyl-N-acetylmuramoyl-L-Ala-D-glutamyl-6-carboxy- L-lysyl-D-alanine <=> D-Alanine + N-Acetyl-D-glucosaminyl-N-acetylmuramoyl-L-Ala-D-glutamyl-6-carboxy- L-lysine (rxn18066; gapfilling)
H2O <=> Aromatic-Amino-Acids (rxn18068; gapfilling)
H2O + Protein-Amino-Acids <=> L-2-AMINO-ACID + Peptides (rxn18069; gapfilling)
H2O => L-Glutamate (rxn18071; gapfilling)
H2O + N-acetylmuramoyl-L-ala-D-glu-(L)-meso-diaminopimelic acid -(L)-D-ala <=> meso-diaminopimelic acid-(L)-D-ala + N-acetylmuramoyl-L-ala-D-glu (rxn18072; gapfilling)
H2O + Ubiquitin-C-terminal-thioesters <=> Thiols + Ubiquitins (rxn18073; gapfilling)
H2O => Aspartate (rxn18074; gapfilling)
H2O => N-Formyl-L-methionine (rxn18076; gapfilling)
Protein-gamma-glutamates <=> L-Glutamate + Peptides (rxn18077; gapfilling)
H2O + Caseins <=> Peptides (rxn18078; gapfilling)
C4-Proteins <=> C4a-Proteins + C4b-Proteins (rxn18080; gapfilling)
Type-1-transmemberane-domains <=> Cleaved-type-1-transmembrane-domains (rxn18081; gapfilling)
MONOMER-12980 <=> MONOMER-12982 (rxn18082; gapfilling)
Hydrophobic-amino-acid-esters <=> 2 Non-polar-amino-acids (rxn18083; gapfilling)
MONOMER-12970 <=> MONOMER-12971 + MONOMER-12972 + MONOMER-12973 + MONOMER-12974 + MONOMER-12975 (rxn18084; gapfilling)
MONOMER-12959 <=> MONOMER-12961 + MONOMER-12962 + MONOMER-12963 + MONOMER-12964 + MONOMER-12965 + MONOMER-12966 + MONOMER-12967 + MONOMER-12968 (rxn18085; gapfilling)
MONOMER-12955 <=> MONOMER-12956 + MONOMER-12957 + MONOMER-12958 (rxn18086; gapfilling)
SpoIVB-peptidase-precursors <=> SpoIVB-peptidases (rxn18087; gapfilling)
MONOMER-13622 <=> MONOMER-13623 + Peptides (rxn18089; gapfilling)
Factor-X <=> Factor-Xa (rxn18090; gapfilling)
Factor-IX <=> Factor-IXa (rxn18091; gapfilling)
H2O + Synthetic-Tetradecapeptide-Renins <=> Angiotensin I + Cleaved-Synthetic-Tetradeca-Renins (rxn18099; gapfilling)
Prothrombins <=> 2 Peptides + Thrombins (rxn18101; gapfilling)
plasminogen <=> Plasmins (rxn18102; gapfilling)
Fibrin <=> Peptides (rxn18104; gapfilling)
protein-precursor <=> mature-protein (rxn18107; gapfilling)
OLIGOPEPTIDES <=> 2 Peptides (rxn18109; gapfilling)
LIMULUS-CLOTTING-FACTOR-B <=> Activated-Factor-B (rxn18110; gapfilling)
H2O + limulus-proclotting-enzyme <=> Active-Clotting-Enzyme (rxn18111; gapfilling)
H2O + coagulogen <=> Coagulin + Peptides (rxn18112; gapfilling)
repressor-LexA <=> Cleaved-Repressor-LexA (rxn18114; gapfilling)
H2O + Peptides-with-Leader-Sequence <=> Leader-Sequences + Peptides (rxn18115; gapfilling)
H2O + TRYPSINOGENS <=> Peptides + trypsins (rxn18117; gapfilling)
Factor-V <=> Factor-Va (rxn18118; gapfilling)
H2O + viral-precursor-polyprotein <=> viral-precursor-polyprotein-fragments (rxn18119; gapfilling)
H2O + larger-subunit-of-tyrosine-aminotransfer <=> Smaller-Subunit-Tyrosine-Aminotransfer (rxn18122; gapfilling)
H2O + Factor-X <=> Factor-Xa (rxn18123; gapfilling)
H2O + poliovirus-polyprotein <=> Poliovirus-Polyprotein-Fragments (rxn18124; gapfilling)
H2O + picornavirus-polyprotein <=> Picornavirus-Polyprotein-Fragments (rxn18125; gapfilling)
H2O + pro-interleukin-1beta <=> Mature-1L-1beta (rxn18126; gapfilling)
H2O + Bleomycins <=> Deamido-bleomycins (rxn18127; gapfilling)
H2O + helper-component-proteinease <=> Cleaved-Helper-Comp-Proteinease + Peptides (rxn18128; gapfilling)
H+ <=> Peptides (rxn18129; gapfilling)
Norovirus-ORF1 <=> 3C-like-protease + NTPase + Protein-p22 + Protein-p48 + RNA-directed-RNA-polymerase (rxn18130; gapfilling)
Angiotensinogens <=> Angiotensin I + Cleaved-Angiotensinogen (rxn18132; gapfilling)
H2O + alpha-Factor <=> 2 Peptides (rxn18135; gapfilling)
H2O + Prolipoproteins <=> Lipoproteins + cleaved-lipoprotein-signal-peptide (rxn18136; gapfilling)
Hemoglobins <=> Fe-protoporphyrin IX + Globin-Fragments (rxn18138; gapfilling)
H2O + Caseins <=> 2 Peptides (rxn18139; gapfilling)
type-IV-prepillin <=> Cleaved-Type-IV-Prepillins + Peptides (rxn18140; gapfilling)
Glu-plasminogens <=> Peptides + Plasmins (rxn18142; gapfilling)
H2O + Peptidoglycans <=> N-Acetylmuramate + Peptides (rxn18147; gapfilling)
H2O + O-Sialoglycoproteins <=> Peptides (rxn18150; gapfilling)
H2O + synaptobrevin <=> Peptide-Group (rxn18154; gapfilling)
big-endothelin <=> Peptides + endothelin-1 (rxn18156; gapfilling)
a peptidoglycan with pentaglycine bridge <=> a fragment of peptidoglycan with cleaved pentaglycine bridge (rxn18157; gapfilling)
TNF-alpha <=> active-TNF (rxn18159; gapfilling)
H2O + Charged-fMET-tRNAs <=> Formate + L-Methionylaminoacyl-tRNAs (rxn18160; gapfilling)
H2O + CPD-198 <=> L-Glutamate + Long-Chain-Carboxylates (rxn18163; gapfilling)
H2O + CPD-571 <=> Aminoethanol + Long-Chain-Carboxylates (rxn18164; gapfilling)
H2O + H+ + Glycosphingolipids <=> Fatty-Acids + Lyso-Glycosphingolipids (rxn18165; gapfilling)
H2O + Bz-Arg-p-nitroanilide <=> H+ + p-Nitroaniline + N-benzoyl-D-arginine (rxn18167; gapfilling)
H2O + N-Acetylarylalkylamines <=> Acetate + Arylalkylamines (rxn18168; gapfilling)
H2O + 2 H+ + N-Carbamoyl-D-Amino-Acids <=> CO2 + NH3 + D-Amino-Acids (rxn18169; gapfilling)
H2O + A-PHTHALYLAMIDE <=> Phthalate + Substituted amine (rxn18170; gapfilling)
H2O + H+ + N-ACYL-D-AMINO-ACID <=> Acids + D-Amino-Acids (rxn18171; gapfilling)
H2O + H+ + N-Acyl-D-glutamate <=> D-Glutamate + Carboxylates (rxn18172; gapfilling)
H2O + H+ + N-ACYL-D-ASPARTATE <=> D-Aspartate + Carboxylates (rxn18173; gapfilling)
H2O + 2 H+ + N-Carbamoyl-L-Amino-Acids <=> CO2 + NH3 + L-2-AMINO-ACID (rxn18174; gapfilling)
H2O + o-Aminomuconate => NH3 + (2Z)-5-oxohex-2-enedioate (rxn18182; gapfilling)
H2O + Nucleoside-Triphosphates <=> PPi + 2 H+ + Nucleoside-Monophosphates (rxn18183; gapfilling)
H2O + 2-hydroxy-dATP => PPi + H+ + 2-Hydroxy-dAMP (rxn18184; gapfilling)
H2O + P-Nitrophenyl-5-Nucleotides <=> H+ + PNP + Nucleoside-Monophosphates (rxn18185; gapfilling)
H2O + Pyrophosphate-inositol-phosphates <=> Phosphate + Myo-inositol-polyphosphates (rxn18187; gapfilling)
H2O + S-2-Haloacids <=> Halides + S-2-Hydroxyacids1 (rxn18914; gapfilling)
H2O + R-2-Haloacids <=> Halides + S-2-Hydroxyacids1 (rxn18915; gapfilling)
O2 + 3-Sulfocatechol => H+ + Sulfo-Aldehydes (rxn18918; gapfilling)
(D)-4-hydroxy-4-methyl-2-oxoglutarate <=> 2 Pyruvate (rxn18930; gapfilling)
3-Hydroxy-octanoyl-ACPs <=> H2O + (2E)-Octenoyl-[acp] (rxn18936; gapfilling)
R-3-Hydroxypalmitoyl-ACPs <=> H2O + H+ + (2E)-Hexadecenoyl-[acp] (rxn18937; gapfilling)
(nothing) <=> CPD-12980 (rxn18938; gapfilling)
Polysaccharides-with-L-guluronates <=> H2O + CPD-12981 (rxn18939; gapfilling)
Xanthan <=> CPD-12982 + beta-D-Man-4,6-pyruvate (rxn18940; gapfilling)
Alpha-D-Glucans <=> beta-D-Glucose + 1,5-Anhydro-D-fructose (rxn18941; gapfilling)
(nothing) <=> CPD-12985 (rxn18942; gapfilling)
N-ACETYLNEURAMINATE-GLYCOSIDES <=> 2,7-Anhydro-alpha-N-acetylneuraminic acid + ALPHA-SIALYL-GROUPS (rxn18943; gapfilling)
(nothing) <=> DFA IV (rxn18944; gapfilling)
(nothing) => DFA I (rxn18946; gapfilling)
(nothing) => DFA III (rxn18947; gapfilling)
(nothing) <=> CPD-11244 (rxn18949; gapfilling)
Chondroitin-Sulfate-A <=> 4-Deoxy-beta-D-gluc-4-enuronosyl-(1,3)-N-acetyl-D-galactosamine 4-sulfate (rxn18950; gapfilling)
(nothing) => 4-Deoxy-beta-D-gluc-4-enuronosyl-(1,3)-N-acetyl-D-galactosamine 4-sulfate (rxn18951; gapfilling)
(nothing) => delta4,5-unsaturated trigalacturonate (rxn18952; gapfilling)
Polysaccharides-mannuronate-residues <=> H2O + Oligosaccharides-4-deoxy-L-erythrohex (rxn18953; gapfilling)
H2O + H+ + 23-Diaminopropanoate => 2 NH3 + Pyruvate (rxn18960; gapfilling)
H2O + L-2-Amino-4-chloropent-4-enoate <=> NH3 + H+ + Cl- + 2-keto-4-pentenoate (rxn18962; gapfilling)
Aliphatic-Aldoximes <=> H2O + H+ + Aliphatic-Nitriles (rxn18963; gapfilling)
H2O + CPD-608 <=> AMP + H+ + Carboxylates (rxn18966; gapfilling)
CPD-1062 <=> CPD-841 (rxn18980; gapfilling)
S-2-METHYLACYL-COA <=> R-2-METHYLACYL-COA (rxn18981; gapfilling)
Proteins-with-incorrect-disulfides <=> Proteins-with-correct-disulfides (rxn18983; gapfilling)
ATP + Double-Stranded-DNAs <=> ADP + Phosphate + Negatively-super-coiled-DNAs (rxn18991; gapfilling)
2 H+ + 6-Hydroxynicotinate + Reduced-ferredoxins => 1,4,5,6-Tetrahydro-6-oxonicotinate + Oxidized-ferredoxins (rxn18992; gapfilling)
H2O + 6-Phospho-b-D-galactosides <=> 6-Phospho-D-galactose + Alcohols (rxn18993; gapfilling)
ATP + Pyrrolysine + PYL-tRNA <=> PPi + AMP + H+ + Charged-PYL-tRNAs (rxn18997; gapfilling)
H2O + Orthophosphoric-Monoesters <=> Phosphate + H+ + Alcohols (rxn19037; gapfilling)
H2O + H+ + Acyl-L-Lysines <=> L-Lysine + Carboxylates (rxn19052; gapfilling)
H2O + N-Acetyl-Peptides <=> 2 H+ + N-Acylated-Amino-Acids + Peptides (rxn19054; gapfilling)
H2O + 3-Acyl-pyruvates <=> Pyruvate + Carboxylates (rxn19070; gapfilling)
H2O + ADP-SUGARS <=> AMP + H+ + Alpha-D-aldose-1-phosphates (rxn19078; gapfilling)
Agaritine + Non-Glutamylated-Glutamyl-Acceptors <=> H+ + 4-Hydroxymethylphenylhydrazine + Gamma-Glutamylated-Glutamyl-acceptors (rxn19079; gapfilling)
H2O + Prot-Alanines <=> L-Alanine + Peptides (rxn19083; gapfilling)
NAD + hexanol <=> NADH + H+ + hexanal (rxn19093; gapfilling)
O2 + 1-Dodecanol => H2O2 + Dodecanal (rxn19100; gapfilling)
Alditols + NAD-P-OR-NOP <=> H+ + Aldoses + NADH-P-OR-NOP (rxn19120; gapfilling)
NAD + D-Aldoses <=> NADH + H+ + D-Aldonolactones (rxn19125; gapfilling)
O2 + 2 H+ + Octane + Reduced-Rubredoxins <=> H2O + 1-Octanol + Oxidized-Rubredoxins (rxn19133; gapfilling)
H+ + RHg <=> Hg2+ + Alkanes (rxn19139; gapfilling)
S-Alkyl-L-Cysteine-S-Oxides <=> Dehydroalanine + Alkyl-Sulfenates (rxn19143; gapfilling)
H2O + alpha-Amino acid ester <=> H+ + Alcohols + Alpha-Amino-Acids (rxn19145; gapfilling)
H2O => Maltopentaose (rxn19146; gapfilling)
H2O + alpha-L-Fucoside <=> L-Fucose + Alcohols (rxn19147; gapfilling)
1,2-Dihydrosantonin + NAD-P-OR-NOP <=> H+ + alpha-Santonin + NADH-P-OR-NOP (rxn19148; gapfilling)
H2O + H+ + Monocarboxylic-Acid-Amides <=> NH3 + Monocarboxylates (rxn19150; gapfilling)
H2O + Aliphatic-Amines + Cytochromes-C550-Ox <=> NH3 + 2 H+ + Aldehydes + Cytochromes-C550-Red (rxn19151; gapfilling)
S-Adenosyl-L-methionine + All-Amines <=> S-Adenosyl-homocysteine + a methylated tertiary amine (rxn19153; gapfilling)
H2O + O2 + Aliphatic-Amines <=> NH3 + H2O2 + Aldehydes (rxn19154; gapfilling)
H2O + N-Substituted-Aminoacyl-tRNA <=> N-Substituted-Amino-Acids + tRNA-Holder (rxn19162; gapfilling)
O2 + NH3 + Donor-H2 <=> H2O + Hydroxylamine + Acceptor (rxn19165; gapfilling)
O2 + 2 H+ + Anthranilyl-CoA + 2 NADH-P-OR-NOP <=> H2O + 2-Amino-5-oxo-cyclohex-1-enecarboxy-CoA + 2 NAD-P-OR-NOP (rxn19169; gapfilling)
NAD + D-Apiitol => NADH + H+ + D-APIOSE (rxn19171; gapfilling)
H2O + Aralkylamines + 2 Oxidized-Azurins <=> NH3 + 2 H+ + Aryl-Aldehyde + 2 Reduced-Azurins (rxn19177; gapfilling)
H2O + ANILIDE <=> Aniline + Carboxylates (rxn19184; gapfilling)
O2 + Aromatic-Primary-Alcohols <=> H2O2 + Aryl-Aldehyde (rxn19187; gapfilling)
H2O + O2 + 1-Naphthaldehyde => H2O2 + H+ + 1-Naphthoic acid (rxn19193; gapfilling)
H2O + Aryl-Dialkyl-Phosphate <=> Aryl-Alcohol + Dialkyl-phosphates (rxn19200; gapfilling)
H2O + Phenyl-Acetates <=> Acetate + H+ + Aryl-Alcohol (rxn19201; gapfilling)
H2O + Aryl-Sulfate <=> Sulfate + H+ + Aryl-Alcohol (rxn19203; gapfilling)
QVE => H+ + phenoxy radical VII (rxn19204; gapfilling)
H2O + H+ + CPD-576 <=> L-Aspartate + Carboxylates (rxn19212; gapfilling)
Choloyl-CoA + NAD-P-OR-NOP <=> H+ + 3-oxo-choloyl-CoA + NADH-P-OR-NOP (rxn19221; gapfilling)
Benzoin <=> 2 Benzaldehyde (rxn19226; gapfilling)
NAD + 3-Hydroxybenzyl alcohol <=> NADH + H+ + 3-Hydroxybenzaldehyde (rxn19227; gapfilling)
beta-Cyclopiazonate + Acceptor <=> alpha-Cyclopiazonate + Donor-H2 (rxn19228; gapfilling)
H2O + Beta-D-Glucuronides <=> Alcohols + GLUCURONATE (rxn19229; gapfilling)
H2O + Beta-L-arabinosides <=> Alcohols + L-ARABINOSE (rxn19230; gapfilling)
H2O + Beta-Lactams <=> CPD-8550 (rxn19231; gapfilling)
L-beta-Lysine <=> (3S,5S)-3,5-diaminocaproate (rxn19233; gapfilling)
H2O + H+ + Blasticidin S => NH3 + Deaminohydroxyblasticidin S (rxn19239; gapfilling)
NADH + O2 + H+ + BS => NAD + Catechol + Sulfite (rxn19243; gapfilling)
carnitine metabolism pre-cofactor <=> carnitine metabolism cofactor (rxn19248; gapfilling)
H2O + Phosphorylated-Caldesmon-Proteins <=> Phosphate + Caldesmon-Proteins (rxn19249; gapfilling)
H2O + Carboxylic-esters <=> Alcohols + Carboxylates (rxn19254; gapfilling)
H2O <=> L-2-AMINO-ACID (rxn19255; gapfilling)
S-Adenosyl-L-methionine + Catechols <=> S-Adenosyl-homocysteine + H+ + Guaiacols (rxn19265; gapfilling)
H2O + Protein-L-glutamine <=> NH3 + Protein-Glutamates (rxn19291; gapfilling)
H2O + Acylcholines <=> Choline + Carboxylates (rxn19303; gapfilling)
O2 + c-3-nonenal => 4-hydroperoxyoctadeca-t-2-nonenal (rxn19312; gapfilling)
2 CoA + NAD-P-OR-NOP <=> H+ + CoA-disulfide + NADH-P-OR-NOP (rxn19318; gapfilling)
alpha-Ribazole 5'-phosphate + Adenosylcobinamide-GDP <=> 2 H+ + GMP + adenosylcobalamin 5'-phosphate (rxn19319; gapfilling)
gamma-butyrobetainyl-CoA + Acceptor <=> crotonobetainyl-CoA + Donor-H2 (rxn19329; gapfilling)
H2O + Cyclic-2-3-Ribonucleoside-Monophosphates <=> H+ + 3-Prime-Ribonucleoside-Monophosphates (rxn19336; gapfilling)
L-Fuconate => H2O + 2-Dehydro-3-deoxy-D-fuconate (rxn19369; gapfilling)
NAD + D-Iditol <=> NADH + H+ + Sorbose (rxn19371; gapfilling)
H2O + D-Nopaline + Acceptor <=> 2-Oxoglutarate + L-Arginine + Donor-H2 (rxn19374; gapfilling)
H2O + Octopine + Acceptor <=> Pyruvate + L-Arginine + Donor-H2 (rxn19376; gapfilling)
deoxyribose-1-phosphate <=> DEOXY-RIBOSE-5P (rxn19378; gapfilling)
NAD + CPD-8548 <=> NADH + H+ + CPD-8549 (rxn19382; gapfilling)
Phosphate + Deoxyadenosine <=> Adenine + DEOXY-RIBOSE-1P (rxn19453; gapfilling)
H2O + Deoxynucleoside 3'-phosphate <=> Phosphate + Deoxy-Ribonucleosides (rxn19459; gapfilling)
DNA-Cyclobuta-Dipyrimidines <=> DNA-Adjacent-Pyrimidines (rxn19460; gapfilling)
ATP + Dep-HMG-CoA-reductase-NADPH-kinases <=> ADP + HMG-CoA-reductase-NADPH-kinases (rxn19464; gapfilling)
H2O2 + (3,4-dimethoxyphenyl)methanol => 2 H2O + Veratraldehyde (rxn19474; gapfilling)
ATP + CoA + Alpha-omega-dicarboxylates <=> PPi + AMP + H+ + Omega-carboxyacyl-CoAs (rxn19476; gapfilling)
NADPH + H+ + trans-delta2, cis-delta4-decadienoyl-CoA => NADP + (2E)-Decenoyl-CoA (rxn19478; gapfilling)
NAD + Reduced-Transferrins <=> NADH + H+ + Oxidized-Transferrins (rxn19479; gapfilling)
Inulobiose => H2O + bis-D-fructos 2',1:2,1'-dianhydride (rxn19480; gapfilling)
NADP + (+-)-5-[(tert-butylamino)-2'-hydroxypropoxy]-1,2,3,4-tetrahydro-1-naphthol <=> NADPH + H+ + (+-)-5-[(tert-butylamino)-2'-hydroxypropoxy]-3,4-dihydro-1(2H)-naphthalenone (rxn19486; gapfilling)
H2O + ala-gly-ala-gly <=> 2 L-alanylglycine (rxn19569; gapfilling)
Protein-Red-Disulfides <=> 2 H+ + Protein-Ox-Disulfides (rxn19573; gapfilling)
S-Adenosyl-L-methionine + DNA-Cytosines <=> S-Adenosyl-homocysteine + H+ + 5-Methylcytosine-DNA (rxn19631; gapfilling)
Nucleoside-Triphosphates <=> PPi (rxn19633; gapfilling)
ATP + (deoxynucleotides)(m) <=> PPi + AMP (rxn19634; gapfilling)
Inactive-lactyl-Coa-dehydratases <=> Lact-Coa (rxn19648; gapfilling)
H2O + Oligoglycosylglucosylceramide <=> Oligoglycosylglucose + Ceramides (rxn19649; gapfilling)
H2O + Polyphosphates <=> OLIGOPHOSPHATE (rxn19650; gapfilling)
CIS-DELTA3-ENOYL-COA <=> TRANS-D2-ENOYL-COA (rxn19654; gapfilling)
CoA + APO-ENTB + Apo-Aryl-Carrier-Proteins <=> Adenosine 3-5-bisphosphate + ENTB-CPLX + Holo-Aryl-Carrier-Proteins (rxn19670; gapfilling)
17alpha-Estradiol + NAD-P-OR-NOP <=> H+ + Estrone + NADH-P-OR-NOP (rxn19674; gapfilling)
Estradiol + NAD-P-OR-NOP <=> H+ + Estrone + NADH-P-OR-NOP (rxn19675; gapfilling)
O2 + Estradiol + Donor-H2 <=> H2O + 6beta-Hydroxyestradiol-17beta + Acceptor (rxn19679; gapfilling)
(R)-3-Hydroxydecanoyl-[acyl-carrier protein] <=> H2O + Trans-D2-decenoyl-ACPs (rxn19686; gapfilling)
H2O + Long-Chain-Acyl-Ethyl-Esters <=> H+ + Ethanol + Long-Chain-Fatty-Acids (rxn19695; gapfilling)
Molybdenum + 9 H2S + N2 + Homocitrate + 7 Fe+2 <=> NH3 + 6 H+ + Fe-Mo cofactor (rxn19698; gapfilling)
NAD + H+ + 2 Reduced-2Fe-2S-Ferredoxins <=> NADH + 2 Oxidized-2Fe-2S-Ferredoxins (rxn19700; gapfilling)
7 H+ + Nitrite + 6 Reduced-ferredoxins => 2 H2O + NH3 + 6 Oxidized-ferredoxins (rxn19701; gapfilling)
NADPH + O2 + H+ + Flavonoids <=> H2O + NADP + 3prime-Hydroxy-Flavonoids (rxn19707; gapfilling)
Formate + FERRICYTOCHROME-B1 <=> CO2 + FERROCYTOCHROME-B1 (rxn19716; gapfilling)
H2O + N-Formimino-L-glutamate <=> NH3 + N-formyl-L-glutamate (rxn19728; gapfilling)
H2O + N5-ACYL-L-ORNITHINE-ESTER <=> H+ + Alcohols + N5-ACYL-L-ORNITHINE (rxn19741; gapfilling)
GDP-6-deoxy-D-talose + NAD-P-OR-NOP <=> H+ + GDP-4-dehydro-D-rhamnose + NADH-P-OR-NOP (rxn19768; gapfilling)
NADP + Gulonate <=> NADPH + H+ + GLUCURONATE (rxn19821; gapfilling)
Glutaminyl-Peptides <=> NH3 + H+ + 5-OXOPROLYL-PEPTIDE (rxn19837; gapfilling)
H2O + S-ACYLGLUTATHIONE <=> GSH + Carboxylates (rxn19844; gapfilling)
H2O + Peptide-C-terminal-Glycines <=> Glycine + Peptides (rxn19847; gapfilling)
H2O + Glycerol-1-phosphate <=> Phosphate + Glycerol (rxn19850; gapfilling)
1-4-alpha-D-Glucan <=> Glycogens (rxn19859; gapfilling)
H2O + Glycogen-synthases-D <=> Phosphate + Glycogen-synthases-I (rxn19860; gapfilling)
H2O + Glycerophosphodiesters <=> H+ + Glycerol-3-phosphate + Alcohols (rxn19868; gapfilling)
GSH + RX <=> H+ + Halide + S-Substituted-Glutathione (rxn19876; gapfilling)
GSH + Dinitrochlorobenzene <=> H+ + Cl- + S-(2,4-Dinitrophenyl)glutathione (rxn19877; gapfilling)
H2O + Haloacetates <=> Glycolate + Halides (rxn19881; gapfilling)
H2O + 1-Haloalkanes <=> Halides + Primary-Alcohols (rxn19882; gapfilling)
ATP + D-Hamamelose => ADP + H+ + D-hamamelose 2'-phosphate (rxn19883; gapfilling)
ATP + D-Hexoses => ADP + H+ + D-Hexose 6-phosphate (rxn19890; gapfilling)
Cytochromes-c <=> Heme + Apocytochromes-c (rxn19899; gapfilling)
Hyaluronan <=> 4-Deoxy-beta-D-gluc-4-enuronosyl-(1,3)-N-acetyl-D-galactosamine (rxn19906; gapfilling)
H2O + NH3 + Acceptor <=> Hydroxylamine + Donor-H2 (rxn19915; gapfilling)
ATP + Hygromycin B => ADP + H+ + 7''-O-phosphohygromycin B (rxn19920; gapfilling)
O2 + 2 4-Imidazolone-5-propanoate + 2 Donor-H2 <=> 2 H+ + 2 Hydantoin-propionate + 2 Acceptor (rxn19923; gapfilling)
Imidazole lactate + NAD-P-OR-NOP <=> 2 H+ + Imidazole pyruvate + NADH-P-OR-NOP (rxn19925; gapfilling)
Indan-1-ol + NAD-P-OR-NOP <=> H+ + Indanone + NADH-P-OR-NOP (rxn19931; gapfilling)
S-Adenosyl-L-methionine + 2-methylpropanaloxime <=> S-Adenosyl-homocysteine + H+ + 2-Methylpropanal O-methyloxime (rxn19939; gapfilling)
S-Adenosyl-L-methionine + 4-Hydroxyisoflavones <=> S-Adenosyl-homocysteine + H+ + 4-Methoxyisoflavones (rxn19946; gapfilling)
L-Fuconate => H2O + 2-Dehydro-3-deoxy-L-fuconate (rxn20004; gapfilling)
L-Glycol + NAD-P-OR-NOP <=> H+ + 2-Hydroxycarbonyl compound + NADH-P-OR-NOP (rxn20007; gapfilling)
NADP + C11476 <=> NADPH + H+ + L-Xylono-1,4-lactone (rxn20018; gapfilling)
O2 + 4 Benzenediols <=> 2 H2O + 4 Benzosemiquinones (rxn20019; gapfilling)
2 Ferrileghemoglobin + NADH-P-OR-NOP <=> H+ + 2 Ferroleghemoglobin + NAD-P-OR-NOP (rxn20028; gapfilling)
NAD + 2,5-Dichloro-2,5-cyclohexadiene-1,4-diol => NADH + H+ + 2,5-DCHQ (rxn20042; gapfilling)
ATP + D-Lombricine <=> ADP + H+ + N-Phospholombricine (rxn20049; gapfilling)
H2O + Protein-Amino-Acids <=> Basic-Amino-Acids + Peptides (rxn20061; gapfilling)
beta-L-lyxopyranose <=> L-Lyxulose (rxn20066; gapfilling)
3-Oxoadipate + NAD-P-OR-NOP <=> H+ + Maleylacetate + NADH-P-OR-NOP (rxn20159; gapfilling)
Mandelonitrile <=> HCN + Benzaldehyde (rxn20170; gapfilling)
H2O2 + 2 Mn2+ + 2 H+ <=> 2 H2O + 2 Manganese(3+) (rxn20171; gapfilling)
H2O + D-mannitol, 1-(dihydrogenphosphate) <=> Phosphate + D-Mannitol (rxn20172; gapfilling)
NAD + D-Mannonate <=> NADH + H+ + FRUCTURONATE (rxn20178; gapfilling)
NADP + D-mannitol, 1-(dihydrogenphosphate) <=> NADPH + H+ + D-mannose-6-phosphate (rxn20179; gapfilling)
NAD + D-mannitol, 1-(dihydrogenphosphate) <=> NADH + H+ + beta-D-Fructose 6-phosphate (rxn20181; gapfilling)
D-Mannonate + NAD-P-OR-NOP <=> H+ + D-Mannuronate + NADH-P-OR-NOP (rxn20182; gapfilling)
(S)-3-Hydroxy-2-methylpropionyl-CoA <=> H2O + Methacrylyl-CoA (rxn20198; conditional)
  requires: Enoyl-CoA hydratase (EC 4.2.1.17)
2-Chloroethanol + Acceptor <=> 2-Chloroethanal + Donor-H2 (rxn20211; gapfilling)
S-Adenosyl-L-methionine + G5-pppR-mRNAs <=> S-Adenosyl-homocysteine + m7G5-pppR-mRNAs (rxn20212; gapfilling)
CPD-270 <=> CPD-1109 (rxn20231; gapfilling)
H2O + O2 + N-Methyl-L-Amino-Acids <=> H2O2 + Formaldehyde + L-Amino-Acids (rxn20236; gapfilling)
H2O + NAD-P-OR-NOP <=> Nicotinamide + ADPribose (rxn20264; gapfilling)
NADPH + 2 Oxidized-cytochromes-c2 <=> NADP + H+ + 2 Reduced-cytochromes-c2 (rxn20265; gapfilling)
NADPH + H+ + Oxidized-hemoproteins <=> NADP + Reduced-hemoproteins (rxn20266; gapfilling)
NADPH + H+ + Acceptor <=> NADP + Donor-H2 (rxn20268; gapfilling)
H+ + Aliphatic-Amides <=> H2O + Nitriles (rxn20284; gapfilling)
H2O + NH4OH + 3 NAD-P-OR-NOP <=> 4 H+ + Nitrite + 3 NADH-P-OR-NOP (rxn20287; gapfilling)
c-3-nonenal <=> (E)-2-nonen-1-al (rxn20290; gapfilling)
H2O + Nucleoside-Triphosphates <=> Phosphate + H+ + Nucleoside-Diphosphates (rxn20465; gapfilling)
H2O + Nucleotides <=> Phosphate + Nucleosides (rxn20466; gapfilling)
H2O + DICARBOXYLIC-ACID-MONOAMIDES <=> NH3 + dicarboxylate (rxn20492; gapfilling)
H+ + D-Pantothenoyl-L-cysteine => CO2 + Pantetheine (rxn20504; gapfilling)
H2O + PENICILLIN <=> 6-Aminopenicillanate + Carboxylates (rxn20507; gapfilling)
O2 + PEPTIDE-TRYPTOPHAN <=> PEPTIDE-FORMYLKYNURENINE (rxn20512; gapfilling)
H2O + Protein-L-glutamine <=> NH3 + alpha-N-Peptidyl-LGlutamate (rxn20513; gapfilling)
H2O + Prot-Glycinamides <=> 2-aminoacetamide + Peptides (rxn20514; gapfilling)
peptidylamidoglycolate <=> Glyoxalate + H+ + Peptidyl amide (rxn20515; gapfilling)
AminoAcyl-tRNAs + Peptidyl-tRNAs <=> Peptidyl-AminoAcyl-tRNAs + tRNA-Holder (rxn20518; gapfilling)
NAD + Perillyl-Alcohols <=> NADH + H+ + Perillaldehyde (rxn20519; gapfilling)
H2O2 + Phenolic-Donors <=> 2 H2O + 2 Phenoxyl-rad-of-phenolic-donors (rxn20520; gapfilling)
(2S,3S)-2-amino-3-hydroxy-3-phenylpropanoate <=> Glycine + Benzaldehyde (rxn20540; gapfilling)
NADH + O2 + H+ + 1-ACYL-2-OLEOYL-SN-GLYCERO-3-PHOSPHOCHOL <=> H2O + NAD + 1-ACYL-2-S-12-HYDROXYOLEOYL-SN-GLYCE (rxn20575; gapfilling)
NAD + 1-ACYL-2-OLEOYL-SN-GLYCERO-3-PHOSPHOCHOL <=> NADH + H+ + 1-ACYL-2-LINOLEOYL-SN-GLYCERO-3-PHOSPHOC (rxn20576; gapfilling)
Phosphate + Purine-Ribonucleosides <=> H+ + Ribose 1-phosphate + Purine-Bases (rxn20597; gapfilling)
H2O + 3-Phosphopolynucleotides <=> Phosphate + Polynucleotide-Holder (rxn20601; gapfilling)
ATP + 5-Dephospho-DNA <=> ADP + H+ + 5-Phospho-DNA (rxn20602; gapfilling)
O2 + POLYVINYL-ALCOHOL <=> H2O2 + 2 H+ + Oxidized-Polyvinyl-Alcohol (rxn20605; gapfilling)
NADH + H+ + D-Proline => NAD + 5-Aminopentanoate (rxn20606; gapfilling)
H2O + (R)-Prunasin => beta-D-Glucose + MANDELONITRILE (rxn20628; gapfilling)
Phosphate + Serines => H2O + Phosphoserines (rxn20629; gapfilling)
DNA-46-Diamino-5-Formamidopyrimidine <=> H2O + DNA-Adenines (rxn20635; gapfilling)
H2O + Purine-Ribonucleosides <=> H+ + Purine-Bases + RIBOSE (rxn20636; gapfilling)
H2O + Pyrazinamide => NH3 + Pyrazinoic acid (rxn20640; gapfilling)
Pyridoxol + Acceptor <=> Isopyridoxal + Donor-H2 (rxn20641; gapfilling)
Phosphate + Pyrimidine-Nucleosides <=> Ribose 1-phosphate + Pyrimidine-Bases (rxn20642; gapfilling)
H2O + pyruvatekinasephosphate <=> Phosphate + Pyruvate-Kinases (rxn20654; gapfilling)
Base Q + Guanine34-in-tRNA-with-GUN-anticodon <=> Guanine + tRNAs-with-queuosine (rxn20660; gapfilling)
H2O + 4-Methylene-2-oxoglutarate <=> CPD-187 (rxn20664; gapfilling)
GSH + APS <=> AMP + H+ + glutathione-sulfite (rxn20666; gapfilling)
S-Sulfanylglutathione + Oxidized-ferredoxins => glutathione-sulfite + Reduced-ferredoxins (rxn20667; gapfilling)
H2O + (R)-Nicotine + Acceptor <=> (R)-6-Hydroxynicotine + Donor-H2 (rxn20669; gapfilling)
H2O + 6-Hydroxypseudooxynicotine + Acceptor <=> 2,6-Dihydroxypseudooxynicotine + Donor-H2 (rxn20670; gapfilling)
NADPH + H+ + Nitroglycerin <=> NADP + Nitrite + 1,2,3-propanetriol 1,3-dinitrate (rxn20678; gapfilling)
NADPH + H+ + Nitroglycerin <=> NADP + Nitrite + 1,2,3-propanetriol 1,2-dinitrate (rxn20680; gapfilling)
ATP + CoA + Phenylpropanoate => PPi + AMP + 3-phenylpropionyl-CoA (rxn20688; gapfilling)
H+ + L-Sorbose 1P + NADH-P-OR-NOP <=> D-glucitol 6-phosphate + NAD-P-OR-NOP (rxn20698; gapfilling)
H2O + ATP + CoA + Hexahydrobenzoic acid => 2 Phosphate + AMP + H+ + Cyclohexane-1-carboxyl-CoA (rxn20702; gapfilling)
NADPH + Nitroaromatic-Ox-Compounds <=> NADP + Nitroaromatic-Red-Compounds (rxn20704; gapfilling)
NADH + O2 + H+ + Resorcin => H2O + NAD + Hydroxyquinol (rxn20708; gapfilling)
E-pyridine-3-aldoxime => H2O + 3-cyanopyridine (rxn20709; gapfilling)
NADH + O2 + H+ + 4-Nitrotoluene => H2O + NAD + 4-nitrobenzyl alcohol (rxn20711; gapfilling)
NADH + O2 + H+ + 2-adamantanone <=> H2O + NAD + 5-hydroxyadamantan-2-one (rxn20720; gapfilling)
NADH + O2 + H+ + 2-adamantanone <=> H2O + NAD + 4-oxahomoadamantan-5-one (rxn20722; gapfilling)
Arsonoacetate + Donor-H2 <=> Acetate + Arsenite + Acceptor (rxn20724; gapfilling)
O2 + 2 H+ + Atrazine => H2O + Acetaldehyde + Deethylatrazine (rxn20725; gapfilling)
O2 + 2 H+ + Atrazine => H2O + Acetone + Deisopropylatrazine (rxn20726; gapfilling)
H2O + NH3 + N-Isopropylammelide => CO2 + 7 H+ + Deisopropylhydroxyatrazine (rxn20728; gapfilling)
H+ + Tetrachloromethane <=> Cl- + Chloroform (rxn20734; gapfilling)
5-Oxo-1,2-campholide <=> H+ + 2-Oxo-delta3-4,5,5-trimethylcyclopentenylacetate (rxn20740; gapfilling)
5-hydroxy-3,4,4-trimethyl-delta2-pimelyl-CoA-delta-lactone <=> H+ + delta2,5-3,4,4-trimethylpimelyl-CoA (rxn20743; gapfilling)
NADH + O2 + H+ + Dibenzo-p-dioxin => NAD + 4,4a-dihydroxy-dihydro-dibenzo-p-dioxin (rxn20765; gapfilling)
H2O + 2-Hydroxy-6-oxo-6-(2-hydroxyphenyl)-hexa-2,4-dienoate => H+ + SALC + 2-keto-4-pentenoate (rxn20768; gapfilling)
H2O + Retinol palmitate <=> H+ + Palmitate + Retinols (rxn20776; gapfilling)
Ribitol 5-phosphate + NAD-P-OR-NOP <=> H+ + D-Ribulose5-phosphate + NADH-P-OR-NOP (rxn20778; gapfilling)
H2O + Pyrimidine-Nucleosides <=> Pyrimidine-Bases + RIBOSE (rxn20786; gapfilling)
ATP + Ribuloses <=> ADP + H+ + Ribulose-phosphates (rxn20787; gapfilling)
ATP + 3-Prime-Phosphate-Terminated-RNAs <=> PPi + AMP + Cyclic-Phosphate-Terminated-RNAs (rxn20789; gapfilling)
ATP + DNA-directed-RNA-polymerases <=> ADP + Phospho-DNA-directed-RNA-polymerases (rxn20791; gapfilling)
S-Adenosyl-L-methionine + Ribonuc-tri-P-reductases-inactive <=> L-Methionine + 5'-Deoxyadenosine + Ribonuc-tri-P-reductases-active (rxn20792; gapfilling)
NAD + H+ + 2 Reduced-Rubredoxins <=> NADH + 2 Oxidized-Rubredoxins (rxn20793; gapfilling)
H+ + NAD-P-OR-NOP + 2 Reduced-Rubredoxins <=> NADH-P-OR-NOP + 2 Oxidized-Rubredoxins (rxn20794; gapfilling)
7,8-H2pterin-6-ylmethyl-l-(4-aminophenyl)-1-deoxy-D-ribitol 5'-phosphate => 3 H+ + 7,8-H2pterin-6-yl-methyl-4-(beta-D-ribofuranosyl)aminobenzene 5'-phosphate (rxn20801; gapfilling)
H2O + 7,8-H2pterin-6-ylmethyl-l-(4-aminophenyl)-1-deoxy-D-ribitol 5'-phosphate => Phosphate + 7,8-H2pterin-6-ylmethyl-l-(4-aminophenyl)-1-deoxy-D-ribitol (rxn20802; gapfilling)
4-5-dihydroxy-2-3-pentanedione <=> (2R,4S)-2-methyl-2,4-dihydroxydihydrofuran-3-one (rxn20806; gapfilling)
H2O + (2R,4S)-2-methyl-2,4-dihydroxydihydrofuran-3-one <=> (2R,4S)-2-methyl-2,3,3,4-tetrahydroxytetrahydrofuran (rxn20808; gapfilling)
(2S,4S)-2-methyl-2,3,3,4-tetrahydroxytetrahydrofuran => H2O + (2S,4S)-2-methyl-2,4-dihydroxydihydrofuran-3-one (rxn20809; gapfilling)
(2S,4S)-2-methyl-2,3,3,4-tetrahydroxytetrahydrofuran + tetrahydroxoborate => 2 H2O + AI-2 (rxn20810; gapfilling)
ATP + Hygromycin B => ADP + H+ + 4-O-phosphohygromycin (rxn20817; gapfilling)
H2O + NAD + 2-Amino-3,7-dideoxy-D-threo-hept-6-ulosonic acid <=> NADH + NH3 + H+ + 5-Dehydroquinate (rxn20818; gapfilling)
2,5-diamino-6-ribitylamino-4(3H)-pyrimidinone 5'-phosphate + NAD-P-OR-NOP <=> H+ + 2,5-Diamino-6-(5'-phosphoribosylamino)-4-pyrimidineone + NADH-P-OR-NOP (rxn20829; gapfilling)
NADH + O2 + 2 H+ + 5-methylsalicylate => H2O + NAD + CO2 + 4-Methylcatechol (rxn20843; gapfilling)
NADH + O2 + H+ + 2,4-Dichlorotoluene => NAD + 2,4-dichlorotoluene dihydrodiol (rxn20848; gapfilling)
NADH + O2 + H+ + 2,5-dichlorotoluene => NAD + 2,5-dichlorotoluene dihydrodiol (rxn20849; gapfilling)
NADH + O2 + H+ + 3,4-dichlorotoluene => NAD + 3,4-dichloro-6-methyl-cis-1,2-dihydro-1,2-dihydroxycyclohexa-3,5-diene (rxn20850; gapfilling)
H2O + 2-chloro-3-methyl-dienelactone => H+ + 2-chloro-3-methyl-maleylacetate (rxn20860; gapfilling)
H+ + 2,5-dichloro-3-methyl-muconate <=> 2,5-dichloro-4-methyl-muconolactone (rxn20861; gapfilling)
2,5-DCP + Donor-H2 <=> Cl- + 3-Chlorophenol + Acceptor (rxn20862; gapfilling)
3-chloro-4-hydroxyphenylacetate + Donor-H2 <=> H+ + Cl- + 4-Hydroxyphenylacetate + Acceptor (rxn20863; gapfilling)
2,6-Dichlorophenol + Donor-H2 <=> Cl- + 2-Chlorophenol + Acceptor (rxn20865; gapfilling)
2,3-DCP + Donor-H2 <=> H+ + Cl- + 3-Chlorophenol + Acceptor (rxn20866; gapfilling)
2,4-Dichlorophenol + Donor-H2 <=> H+ + Cl- + p-Chlorophenol + Acceptor (rxn20867; gapfilling)
O2 + 3-chloro-5-fluorocatechol <=> 2 H+ + 2-chloro-4-fluoromuconate (rxn20868; gapfilling)
O2 + 3-chloro-6-fluorocatechol <=> 2 H+ + 4-chloro-2-fluoromuconate (rxn20869; gapfilling)
O2 + 5-chloro-3-fluorocatechol <=> 2 H+ + 4-chloro-2-fluoromuconate (rxn20870; gapfilling)
NADP + CoA + Very-Long-Chain-Aldehydes <=> NADPH + H+ + VERY-LONG-CHAIN-FATTY-ACYL-COA (rxn20882; gapfilling)
Very-Long-Chain-Aldehydes <=> CO + Alkanes (rxn20889; gapfilling)
O2 + 3,4-dichlorobenzoate + Donor-H2 <=> Acceptor + 3,4-dichlorobenzoate-cis-4,5-diol (rxn20901; gapfilling)
NADH + O2 + H+ + 2-Fluorobenzoate <=> NAD + CO2 + Catechol + F- (rxn20916; gapfilling)
NADH + O2 + H+ + 2-bromobenzoate <=> NAD + CO2 + Catechol + HBr (rxn20917; gapfilling)
NADH + O2 + H+ + 2-iodobenzoate <=> NAD + CO2 + Catechol + I- (rxn20918; gapfilling)
H2O + O2 + 1,5,9,13-tetraazatridecane => H2O2 + 3-Aminopropanal + Bis(3-aminopropyl)amine (rxn20936; gapfilling)
T0AM => T3 (rxn20972; gapfilling)
CoA + Apo-AsbD-Proteins <=> Adenosine 3-5-bisphosphate + H+ + Holo-AsbD-Proteins (rxn21032; gapfilling)
CPD-11512 <=> CPD-10359 (rxn21050; gapfilling)
OPC8-3-hydroxyacyl-CoA <=> H2O + OPC8-trans-2-enoyl-CoA (rxn21060; conditional)
  requires: Enoyl-CoA hydratase (EC 4.2.1.17)
NAD + OPC8-3-hydroxyacyl-CoA <=> NADH + H+ + OPC8-3-ketoacyl-CoA (rxn21061; gapfilling)
NAD + OPC6-3-hydroxyacyl-CoA <=> NADH + H+ + OPC6-3-ketoacyl-CoA (rxn21065; gapfilling)
NAD + OPC4-3-hydroxyacyl-CoA <=> NADH + H+ + OPC4-3-ketoacyl-CoA (rxn21066; gapfilling)
OPC6-3-hydroxyacyl-CoA <=> H2O + OPC6-trans-2-enoyl-CoA (rxn21067; conditional)
  requires: Enoyl-CoA hydratase (EC 4.2.1.17)
OPC4-3-hydroxyacyl-CoA <=> H2O + OPC4-trans-2-enoyl-CoA (rxn21068; conditional)
  requires: Enoyl-CoA hydratase (EC 4.2.1.17)
2-Aminomuconate semialdehyde => H2O + H+ + Picolinic acid (rxn21080; gapfilling)
5 H+ + 6 Malonyl-CoA => H2O + 6 CoA + 6 CO2 + hexaketide pyrone (rxn21081; gapfilling)
aloenin => hexaketide pyrone + D-Glucose (rxn21084; gapfilling)
6 H+ + 7 Malonyl-CoA => H2O + 7 CoA + 7 CO2 + heptaketide pyrone (rxn21088; gapfilling)
7 H+ + 8 Malonyl-CoA => H2O + 8 CoA + 8 CO2 + SEK4 (rxn21089; gapfilling)
7 H+ + 8 Malonyl-CoA => H2O + 8 CoA + 8 CO2 + SEK4b (rxn21090; gapfilling)
NADPH + H+ + HMF <=> NADP + 2,5-Di(hydroxymethyl)furan (rxn21093; gapfilling)
O2 + H+ + NADH-P-OR-NOP <=> H2O2 + NAD-P-OR-NOP (rxn21096; gapfilling)
Chrysarobin => SEK4 (rxn21098; gapfilling)
Chrysarobin => SEK4b (rxn21100; gapfilling)
Chrysarobin => Aloin (rxn21101; gapfilling)
Phosphate + beta-D-Galactosyl-(1->4)-L-rhamnose => D-Galactose 1-phosphate + L-Rhamnose (rxn21102; gapfilling)
H2O + CPD-11620 => NH3 + L-Pipecolate (rxn21104; gapfilling)
H2O + CPD-11633 => NH3 + (R)-Piperazine-2-carboxylic acid (rxn21105; gapfilling)
(6-4) photoproduct (in DNA) <=> DNA-Adjacent-Pyrimidines (rxn21110; gapfilling)
H2O + Gentiobiose => 2 beta-D-Glucose (rxn21111; gapfilling)
NADH + H+ + 5-Hydroxyindoleacetaldehyde <=> NAD + 1H-indole-3-ethanol, 5-hydroxy- (rxn21117; gapfilling)
Factor-VIIIa <=> Peptides (rxn21126; gapfilling)
Protein-C <=> Activated-Protein-C (rxn21127; gapfilling)
2-Phosphinomethylmalate <=> phosphinomethylisomalate (rxn21143; gapfilling)
Hydroxymethylphosphonate + Donor-H2 <=> 5 H+ + Formylphosphonate + Acceptor (rxn21148; gapfilling)
4',4-dihydroxy-2-methoxychalcone => 2'-O-Methyllicodione (rxn21155; gapfilling)
Camptothecin => Strictosamide (rxn21166; gapfilling)
NADH + H+ + 3-methoxy-4-hydroxyphenylpyruvate <=> NAD + 3-methoxy-4-hydroxyphenyllactate (rxn21170; gapfilling)

These steps belong to the pathway Other reactions. (part 5 of 37)